Effects of water deficit on the expression of monoterpene synthases and essential oils composition in Salvia ecotypes
The effects of water deficit on the expression of monoterpene synthases and essential oils composition in Salvia ecotypes. Sadrollah Ramezani, et al. Physiol Mol Biol Plants. 2020 Nov;26(11):2199-2207. PMC7688846, F1

Biosynthetic pathway of 1,8-cineole, sabinene and bornyl diphosphate in Salvia officinalis L. Three distinct monoterpene synthases, i.e. 1,8-cineole synthase (CS), (+)-sabinene synthase (SS), and (+)-bornyl diphosphate synthase (BS) are responsible for production of 1,8-cineole, sabinene and bornyl diphosphate, respectively
